Text mining of the figure suggests these Homo sapiens genes: BHMT, DMGDH, SARDH

Caption: (A) THF-linked oxidation pathway; (B) methanol oxidation pathway; (C) glycine betaine demethylation and oxidation; (D) methylamine oxidation pathways; (E) TMAO degradation pathway; (F) glycine cleavage pathway; (G) DMSP demethylation. Note: ? - unidentified metabolic processes/enzymes; * - spontaneous reaction; † - two paralogous operons.
Paper: One Carbon Metabolism in SAR11 Pelagic Marine Bacteria. Jing Sun, et al. PLoS One. 2011;6(8):e23973. PMC3160333, F2
Pathway figure: One Carbon Metabolism in SAR11 Pelagic Marine Bacteria
